Possible Homo sapiens genes, matched automatically to the figure's text: PAEP, PRKCA

Caption: Amino acid metabolism and entry into the TCA cycle during biofilm growth is increased in RM33 biofilms. The pathways of amino acids that are associated with the TCA cycle were determined from the information provided for 86-028NP in the Kyoto Encyclopedia of Genes and Genomes (KEGG) and Biocyc Pathway databases. The concentration of amino acids within the biofilms of 86-028NP (circle) and RM33 (square) were quantitated as described in “Methods” section. The red X indicates absence of known orthologs of enzymes involved in the TCA cycle for 86-028NP. The enzymes encircled in purple are significantly increased in RM33 biofilms. The enzyme encircled in yellow is significantly decreased in RM33 biofilms. The concentrations of aspartate (pink cloud) and serine (green cloud) in the spent media were below the level of detection (indicated by the white highlight). pp periplasm, cyto cytoplasm. The mean and s.e.m. are depicted for each metabolite from three independent biological biofilms grown for 48 h. Statistical significance was determined using a two-tailed unpaired Student’s t test (*p < 0.036; **p = 0.004)
Paper: Reprioritization of biofilm metabolism is associated with nutrient adaptation and long-term survival of Haemophilus influenzae. Alistair Harrison, et al. NPJ Biofilms Microbiomes. 2019;5:33. PMC6831627, F2
Pathway figure: Amino acid metabolism and entry into the TCA cycle during biofilm growth is increased in RM33 biofilms
